Organism: Bacillales
Source: RegPrecise 3
Regulator type: Transcription factor
Regulation mode: repressor
Genomes: Bacillus clausii KSM-K16 (2 genes); Bacillus subtilis subsp. subtilis str. 168 (2 genes); Bacillus licheniformis DSM 13 (2 genes); Bacillus pumilus SAFR-032 (2 genes); Bacillus amyloliquefaciens FZB42 (2 genes)
Most common sites: ATTAAATTTTTATTTAAC, GTTTAATATATATTAAAC, GTTAAATTTTTATTTAAC

Regulated gene orthologs, most conserved first:
- gbsA (Betaine aldehyde dehydrogenase (EC 1.2.1.8)): 5 of 5 genomes (ABC0980, BSU31060, BLi03270, BPUM_2735, RBAM_028160)
- gbsB (Choline dehydrogenase): 5 of 5 genomes (ABC0979, BSU31050, BLi03269, BPUM_2734, RBAM_028150)

Regulog: GbsR (YuaC) - Bacillales
Biological process: Glycine betaine synthesis
Effector: Choline
Regulator family: MarR
